Curated chemical-gene interactions, Comparative Toxicogenomics Database (part 17 of 50)
Organism: Mus musculus

- Tetrahydropapaveroline inhibits the reaction [the compound results in increased expression of IL1B protein] (PMID 8186192)
- TGFB1 protein inhibits the reaction [the compound results in increased expression of IL1B mRNA] (PMID 21295571)
- Thymol inhibits the reaction [the compound results in increased expression of IL1B protein] (PMID 30048646)
- timosaponin B-II inhibits the reaction [the compound results in increased expression of and results in increased secretion of IL1B protein] (PMID 26540118)
- TLR4 gene mutant form inhibits the reaction [the compound results in increased expression of IL1B mRNA] (PMID 22687552)
- TLR4 mutant form inhibits the reaction [the compound results in increased expression of IL1B mRNA] (PMID 19540866)
- TLR4 mutant form inhibits the reaction [the compound results in increased expression of IL1B protein] (PMID 19540866)
- TLR4 mutant form promotes the reaction [Ketamine inhibits the reaction [the compound results in increased expression of IL1B mRNA]] (PMID 19540866)
- TLR4 mutant form promotes the reaction [Ketamine inhibits the reaction [the compound results in increased expression of IL1B protein]] (PMID 19540866)
- TLR4 protein affects the reaction [[the compound affects the susceptibility to [Air Pollutants results in increased abundance of Particulate Matter]] which results in increased expression of IL1B protein] (PMID 37062408)
- Tobacco Smoke Pollution promotes the reaction [[Palmitates co-treated with the compound] results in increased expression of IL1B protein] (PMID 29864471)
- tocotrienol, delta inhibits the reaction [the compound results in increased expression of IL1B mRNA] (PMID 22185406)
- tofacitinib inhibits the reaction [the compound results in increased expression of and results in increased secretion of IL1B protein] (PMID 21383241)
- torularhodin inhibits the reaction [the compound results in increased expression of IL1B mRNA] (PMID 36771110)
- tricarbonyldichlororuthenium (II) dimer inhibits the reaction [the compound results in increased expression of IL1B mRNA] (PMID 33049506)
- triethylene glycol dimethacrylate inhibits the reaction [the compound results in increased expression of IL1B protein] (PMID 23182953)
- triethylene glycol dimethacrylate inhibits the reaction [the compound results in increased secretion of IL1B protein] (PMID 23182953)
- triethylene glycol dimethacrylate promotes the reaction [hydroxyethyl methacrylate inhibits the reaction [the compound results in increased secretion of IL1B protein]] (PMID 23182953)
- trilobatin inhibits the reaction [the compound results in increased expression of IL1B mRNA] (PMID 25053100)
- trilobatin inhibits the reaction [the compound results in increased secretion of IL1B protein] (PMID 25053100)
- [triptolide co-treated with the compound] results in increased expression of IL1B mRNA (PMID 36328986)
- [triptolide co-treated with the compound] results in increased secretion of IL1B protein (PMID 36328986)
- triptolide promotes the reaction [the compound results in increased expression of IL1B mRNA] (PMID 30633930)
- tyrosyl-valyl-alanyl-aspartic acid fluoromethyl ketone analog inhibits the reaction [the compound results in increased secretion of IL1B protein] (PMID 28814068)
- UOX protein inhibits the reaction [[the compound co-treated with Uric Acid] results in increased secretion of IL1B protein] (PMID 24158569)
- vanadyl sulfate affects the reaction [the compound results in increased expression of IL1B protein] (PMID 16217019)
- Vinyl Chloride metabolite promotes the reaction [the compound results in increased expression of IL1B mRNA] (PMID 26962056)
- WASF2 protein affects the reaction [LRRK2 protein affects the reaction [the compound results in increased secretion of IL1B protein]] (PMID 32247534)
- Wortmannin inhibits the reaction [Resveratrol inhibits the reaction [the compound results in increased expression of and results in increased secretion of IL1B protein]] (PMID 22952890)
- Wortmannin inhibits the reaction [Resveratrol inhibits the reaction [the compound results in increased expression of IL1B mRNA]] (PMID 22952890)
- yu ping feng san inhibits the reaction [the compound results in increased expression of IL1B mRNA] (PMID 24244327)
- yu ping feng san inhibits the reaction [the compound results in increased expression of IL1B protein] (PMID 24244327)
- zinc chloride inhibits the reaction [N,N,N',N'-tetrakis(2-pyridylmethyl)ethylenediamine inhibits the reaction [[the compound co-treated with Adenosine Triphosphate] results in increased secretion of IL1B protein]] (PMID 19130485)
- Zinc Oxide promotes the reaction [the compound results in increased secretion of IL1B protein] (PMID 31804693)
- zinc protoporphyrin inhibits the reaction [2-(3-benzoyl)-4-hydroxy-1,1-dioxo-2H-1,2-benzothiazine-2-yl-1-phenylethanone inhibits the reaction [the compound results in increased expression of IL1B mRNA]] (PMID 27523796)
- zinc protoporphyrin inhibits the reaction [8-oxoberberine inhibits the reaction [[the compound co-treated with Galactosamine] results in increased expression of IL1B protein]] (PMID 35691465)
- zinc protoporphyrin inhibits the reaction [sesamol inhibits the reaction [the compound results in increased secretion of IL1B protein]] (PMID 30261164)
- Ziram inhibits the reaction [the compound results in increased expression of IL1B protein] (PMID 25929180)
- 3,4-dihydroxybenzohydroxamic acid inhibits the reaction [the compound results in increased expression of IL1R1 mRNA] (PMID 25843059)
- IL1R1 protein affects the susceptibility to [the compound co-treated with deoxynivalenol] (PMID 12773775)
- IL1RL1 protein inhibits the reaction [the compound results in increased expression of IL6 mRNA] (PMID 21352201)
- IL1RL1 protein inhibits the reaction [the compound results in increased expression of TLR4 mRNA] (PMID 21352201)
- IL1RL1 protein inhibits the reaction [the compound results in increased expression of TNF mRNA] (PMID 21352201)
- Dexamethasone inhibits the reaction [the compound results in increased expression of IL1RN mRNA] (PMID 16880258, 22185406)
- Eicosapentaenoic Acid promotes the reaction [the compound results in increased expression of IL1RN mRNA] (PMID 22169119)
- genipin inhibits the reaction [the compound results in increased expression of IL1RN mRNA] (PMID 22687549)
- (+)-JQ1 compound inhibits the reaction [the compound results in increased expression of IL1RN mRNA] (PMID 25890327, 26582142)
- PPARA protein affects the reaction [the compound results in increased expression of IL1RN mRNA] (PMID 17321000)
- Quercetin affects the reaction [the compound results in increased expression of IL1RN mRNA] (PMID 22185406)
- tocotrienol, delta promotes the reaction [the compound results in increased expression of IL1RN mRNA] (PMID 22185406)
- 2'-hydroxyflavanone inhibits the reaction [the compound results in increased secretion of IL2 protein] (PMID 32800949)
- bisphenol A promotes the reaction [the compound results in increased secretion of IL2 protein] (PMID 24189131)
- coagulin-L inhibits the reaction [the compound results in increased expression of IL2 protein] (PMID 27568862)
- Dexamethasone inhibits the reaction [the compound results in increased expression of IL2 protein] (PMID 27568862)
- 6-formylindolo(3,2-b)carbazole promotes the reaction [the compound results in increased expression of IL22 mRNA] (PMID 35295139)
- [Dust co-treated with the compound] results in increased expression of IL22 mRNA (PMID 29689377)
- [Dust co-treated with the compound] results in increased secretion of IL22 protein (PMID 29689377)
- IL22 protein promotes the reaction [the compound results in increased expression of IL6 protein] (PMID 23375450)
- [the compound co-treated with indole-3-carbinol] results in increased expression of IL22 mRNA (PMID 35295139)
- the compound promotes the reaction [RELB protein binds to IL22 promoter] (PMID 35295139)
- the compound promotes the reaction [Tetrachlorodibenzodioxin results in increased expression of IL22 mRNA] (PMID 23999131)
- RELA protein affects the reaction [6-formylindolo(3,2-b)carbazole promotes the reaction [the compound results in increased expression of IL22 mRNA]] (PMID 35295139)
- RELA protein affects the reaction [[the compound co-treated with indole-3-carbinol] results in increased expression of IL22 mRNA] (PMID 35295139)
- RELA protein affects the reaction [Tetrachlorodibenzodioxin promotes the reaction [the compound results in increased expression of IL22 mRNA]] (PMID 35295139)
- RELB protein affects the reaction [6-formylindolo(3,2-b)carbazole promotes the reaction [the compound results in increased expression of IL22 mRNA]] (PMID 35295139)
- RELB protein affects the reaction [[the compound co-treated with indole-3-carbinol] results in increased expression of IL22 mRNA] (PMID 35295139)
- RELB protein affects the reaction [the compound results in increased expression of IL22 mRNA] (PMID 35295139)
- RELB protein affects the reaction [the compound results in increased secretion of IL22 protein] (PMID 35295139)
- RELB protein affects the reaction [Tetrachlorodibenzodioxin promotes the reaction [the compound results in increased expression of IL22 mRNA]] (PMID 35295139)
- RELB protein affects the reaction [Tetrachlorodibenzodioxin promotes the reaction [the compound results in increased secretion of IL22 protein]] (PMID 35295139)
- [Tetrachlorodibenzodioxin co-treated with the compound] results in increased expression of IL22 mRNA (PMID 29689377)
- Tetrachlorodibenzodioxin promotes the reaction [the compound promotes the reaction [RELB protein binds to IL22 promoter]] (PMID 35295139)
- Tetrachlorodibenzodioxin promotes the reaction [the compound results in increased expression of IL22 mRNA] (PMID 23999131, 35295139)
- Tetrachlorodibenzodioxin promotes the reaction [the compound results in increased secretion of IL22 protein] (PMID 35295139)
- cobaltiprotoporphyrin inhibits the reaction [the compound results in increased expression of IL23A mRNA] (PMID 33049506)
- cobaltiprotoporphyrin inhibits the reaction [the compound results in increased secretion of IL23A protein] (PMID 33049506)
- hydroquinone inhibits the reaction [the compound results in increased expression of IL23A mRNA] (PMID 17464197)
- Plant Extracts inhibits the reaction [the compound results in increased expression of IL23A mRNA] (PMID 21989142)
- [sodium arsenite results in increased abundance of Arsenic] inhibits the reaction [the compound results in increased expression of IL23A mRNA] (PMID 33049506)
- [sodium arsenite results in increased abundance of Arsenic] inhibits the reaction [the compound results in increased secretion of IL23A protein] (PMID 33049506)
- Tetrachlorodibenzodioxin promotes the reaction [the compound results in increased expression of IL23A mRNA] (PMID 23999131)
- tricarbonyldichlororuthenium (II) dimer inhibits the reaction [the compound results in increased expression of IL23A mRNA] (PMID 33049506)
- tricarbonyldichlororuthenium (II) dimer inhibits the reaction [the compound results in increased secretion of IL23A protein] (PMID 33049506)
- zinc protoporphyrin inhibits the reaction [[sodium arsenite results in increased abundance of Arsenic] inhibits the reaction [the compound results in increased expression of IL23A mRNA]] (PMID 33049506)
- zinc protoporphyrin inhibits the reaction [[sodium arsenite results in increased abundance of Arsenic] inhibits the reaction [the compound results in increased secretion of IL23A protein]] (PMID 33049506)
- the compound affects the susceptibility to [indirubin-3'-monoxime results in decreased expression of IL27 protein] (PMID 21948866)
- the compound affects the susceptibility to [indole-3-carbinol results in decreased expression of IL27 mRNA] (PMID 21948866)
- Luteolin inhibits the reaction [the compound results in increased expression of IL27 mRNA] (PMID 19426678)
- Resveratrol inhibits the reaction [the compound results in increased secretion of IL27 protein] (PMID 22118570)
- [Eicosapentaenoic Acid co-treated with the compound] results in increased expression of IL2RA mRNA (PMID 22169119)
- Eicosapentaenoic Acid inhibits the reaction [the compound results in increased expression of IL2RA mRNA] (PMID 22169119)
- procyanidin B3 promotes the reaction [the compound results in increased expression of IL2RA mRNA] (PMID 22169119)
- [Quercetin co-treated with the compound] results in decreased expression of IL2RA mRNA (PMID 38823456)
- [Tetrachlorodibenzodioxin co-treated with the compound] results in decreased methylation of IL3RA gene (PMID 21212295)
- Berberine inhibits the reaction [the compound results in decreased expression of IL4 mRNA] (PMID 21867779)
- Chloroform promotes the reaction [[the compound co-treated with IL4 protein] results in increased expression of NOS2 mRNA] (PMID 21977998)
- coagulin-L inhibits the reaction [the compound results in increased expression of IL4 protein] (PMID 27568862)
- Dexamethasone inhibits the reaction [the compound results in increased expression of IL4 protein] (PMID 27568862)
- Hesperidin promotes the reaction [the compound results in increased expression of IL4 protein] (PMID 17400256)
- [Ibuprofen co-treated with the compound] results in increased expression of IL4 protein (PMID 19020770)
- IL4 affects the reaction [the compound results in increased expression of NOS2 mRNA] (PMID 22024136)
- [IL4 protein co-treated with the compound] results in increased expression of RETNLA mRNA (PMID 21977998)
- IL4 protein promotes the reaction [the compound results in increased expression of SOCS1 mRNA] (PMID 22024136)
- (+)-JQ1 compound inhibits the reaction [[the compound co-treated with IL4 protein] results in increased expression of IRF8 protein] (PMID 25656449)
- (+)-JQ1 compound inhibits the reaction [[the compound co-treated with IL4 protein] results in increased expression of PAX5 protein] (PMID 25656449)
- [the compound co-treated with IL4 protein] results in increased expression of IRF8 protein (PMID 25656449)
- [the compound co-treated with IL4 protein] results in increased expression of MRC1 mRNA (PMID 21977998)
- [the compound co-treated with IL4 protein] results in increased expression of NOS2 mRNA (PMID 21977998)
- [the compound co-treated with IL4 protein] results in increased expression of PAX5 protein (PMID 25656449)
- the compound promotes the reaction [IL4 results in increased expression of SOCS1 mRNA] (PMID 22024136)
- Progesterone inhibits the reaction [[the compound co-treated with IL4 protein] results in increased expression of NOS2 mRNA] (PMID 21977998)
- Progesterone promotes the reaction [[IL4 protein co-treated with the compound] results in increased expression of RETNLA mRNA] (PMID 21977998)
- [Selenium co-treated with the compound co-treated with IL4 protein] results in decreased expression of TNF mRNA (PMID 21775527)
- coagulin-L inhibits the reaction [the compound results in increased expression of IL5 protein] (PMID 27568862)
- Dexamethasone inhibits the reaction [the compound results in increased expression of IL5 protein] (PMID 27568862)
- 12-dehydrogingerdione inhibits the reaction [the compound results in increased expression of IL6 protein] (PMID 23027684)
- 1-(3,4-dihydroxyphenyl)-3-(2-methoxyphenyl)prop-2-en-1-one inhibits the reaction [the compound results in increased expression of IL6 mRNA] (PMID 28063877)
- 1-(3,4-dihydroxyphenyl)-3-(2-methoxyphenyl)prop-2-en-1-one inhibits the reaction [the compound results in increased expression of IL6 protein] (PMID 28063877)
- 17-hydroxy-4,7,10,13,15,19-docosahexaenoic acid inhibits the reaction [the compound results in increased secretion of IL6 protein] (PMID 21724996)
- 17-hydroxyjolkinolide B inhibits the reaction [the compound results in increased expression of IL6 mRNA] (PMID 22080918)
- 18alpha-glycyrrhetinic acid inhibits the reaction [the compound results in increased expression of IL6 protein] (PMID 24849676)
- 1-dodecylsulfonyl-5N,6O-oxomethylidenenojirimycin inhibits the reaction [the compound results in increased expression of IL6 mRNA] (PMID 29191728)
- 2-(2-amino-3-methoxyphenyl)-4H-1-benzopyran-4-one inhibits the reaction [the compound results in increased expression of IL6 mRNA] (PMID 20712904)
- 2-(3-benzoyl)-4-hydroxy-1,1-dioxo-2H-1,2-benzothiazine-2-yl-1-phenylethanone inhibits the reaction [the compound results in increased expression of IL6 mRNA] (PMID 27523796)
- [2,4,5,2',4',5'-hexachlorobiphenyl co-treated with PCB 180 co-treated with 2,4,5,2',5'-pentachlorobiphenyl] inhibits the reaction [the compound results in increased expression of IL6 mRNA] (PMID 26141388)
- [2,4,5,2',4',5'-hexachlorobiphenyl co-treated with PCB 180 co-treated with 2,4,5,2',5'-pentachlorobiphenyl] inhibits the reaction [the compound results in increased secretion of IL6 protein] (PMID 26141388)
- [2,4,5,2',4',5'-hexachlorobiphenyl co-treated with PCB 180] inhibits the reaction [the compound results in increased expression of IL6 mRNA] (PMID 26141388)
- [2,4,5,2',4',5'-hexachlorobiphenyl co-treated with PCB 180] inhibits the reaction [the compound results in increased secretion of IL6 protein] (PMID 26141388)
- 2,4,5,2',4',5'-hexachlorobiphenyl inhibits the reaction [the compound results in increased expression of IL6 mRNA] (PMID 26141388)
- 2,4,5,2',4',5'-hexachlorobiphenyl inhibits the reaction [the compound results in increased secretion of IL6 protein] (PMID 26141388)
- [2,4,5,2',5'-pentachlorobiphenyl co-treated with 2,4,5,2',4',5'-hexachlorobiphenyl] inhibits the reaction [the compound results in increased expression of IL6 mRNA] (PMID 26141388)
- [2,4,5,2',5'-pentachlorobiphenyl co-treated with 2,4,5,2',4',5'-hexachlorobiphenyl] inhibits the reaction [the compound results in increased secretion of IL6 protein] (PMID 26141388)
- [2,4,5,2',5'-pentachlorobiphenyl co-treated with PCB 180] inhibits the reaction [the compound results in increased expression of IL6 mRNA] (PMID 26141388)
- [2,4,5,2',5'-pentachlorobiphenyl co-treated with PCB 180] inhibits the reaction [the compound results in increased secretion of IL6 protein] (PMID 26141388)
- 2-chloro-4'-methoxychalcone inhibits the reaction [the compound results in increased expression of IL6 mRNA] (PMID 21988173)
- 2-chloro-4'-methoxychalcone inhibits the reaction [the compound results in increased secretion of IL6 protein] (PMID 21988173)
- 3-(3-pyridinyl)-1-(4-pyridinyl)-2-propen-1-one inhibits the reaction [the compound results in increased secretion of IL6 protein] (PMID 30776389)
- 3-(4-(4-((1-(2-chlorophenyl)ethoxy)carbonyl amino)-3-methyl-5-isoxazolyl) benzylsulfanyl) propanoic acid inhibits the reaction [the compound results in increased secretion of IL6 protein] (PMID 21821728)
- 3,4-dihydroxybenzohydroxamic acid inhibits the reaction [the compound results in increased expression of IL6 mRNA] (PMID 25843059)
- 3,4-dihydroxybenzohydroxamic acid inhibits the reaction [the compound results in increased secretion of IL6 protein] (PMID 25843059)
- 3-(4-methylphenylsulfonyl)-2-propenenitrile inhibits the reaction [the compound results in increased expression of IL6 protein] (PMID 24244327, 33109608)
- 3-methyladenine inhibits the reaction [anemoside B4 inhibits the reaction [the compound results in increased expression of IL6 protein]] (PMID 34051206)
- [3-methylquercetin co-treated with the compound] affects the expression of IL6 mRNA (PMID 20579867)
- 3-methylquercetin inhibits the reaction [the compound results in increased expression of and results in increased secretion of IL6 protein] (PMID 23774260)
- 3-methylquercetin inhibits the reaction [the compound results in increased expression of IL6 mRNA] (PMID 23774260)
- 3-O-beta-D-glucopyranosyl-spinasterol inhibits the reaction [the compound results in increased expression of and results in increased secretion of IL6 protein] (PMID 22595195)
- 3-O-beta-D-glucopyranosyl-spinasterol inhibits the reaction [the compound results in increased expression of IL6 mRNA] (PMID 22595195)
- 4-(4-(3-adamantan-1-ylureido)cyclohexyloxy)benzoic acid affects the reaction [the compound results in increased secretion of IL6 protein] (PMID 19896470)
- 4-(4-fluorophenyl)sulfonyl-5-methylthio-2-phenyloxazole analog inhibits the reaction [the compound results in increased expression of IL6 mRNA] (PMID 29650965)
- 4-(4-fluorophenyl)sulfonyl-5-methylthio-2-phenyloxazole inhibits the reaction [the compound results in increased expression of IL6 mRNA] (PMID 29650965)
- 4-hydroxyisoleucine inhibits the reaction [the compound results in increased secretion of IL6 protein] (PMID 33298044)
- 4-methylbenzaldehyde analog inhibits the reaction [the compound results in increased expression of IL6 mRNA] (PMID 27569861)
- 4-methylbenzaldehyde analog inhibits the reaction [the compound results in increased expression of IL6 protein] (PMID 27569861)
- 4-phenylbutyric acid inhibits the reaction [the compound results in increased expression of IL6 protein] (PMID 28245985)
- 5,7-dihydroxy-6-methoxy-2-phenylchromen-4-one analog inhibits the reaction [the compound results in increased expression of IL6 mRNA] (PMID 22101131)
- 5,7-dihydroxy-6-methoxy-2-phenylchromen-4-one analog inhibits the reaction [the compound results in increased secretion of IL6 protein] (PMID 22101131)
- 5,7-dihydroxy-6-methoxy-2-phenylchromen-4-one inhibits the reaction [the compound results in increased expression of IL6 mRNA] (PMID 23236370)
- 6-chloro-2,3,4,9-tetrahydro-1H-carbazole-1-carboxamide inhibits the reaction [catalpol inhibits the reaction [the compound results in increased expression of IL6 protein]] (PMID 37436358)
- 6-hydroxy-2,5,7,8-tetramethylchroman-2-carboxylic acid inhibits the reaction [manganese chloride promotes the reaction [the compound results in increased expression of IL6 protein]] (PMID 15601679)
- 6-hydroxy-5-((p- sulfophenyl)azo)-2-naphthalenesulfonic acid disodium salt inhibits the reaction [the compound results in increased secretion of IL6 protein] (PMID 23287708)
- 7,14-dihydroxydocosa-4,8,10,12,16,19-hexaenoic acid inhibits the reaction [the compound results in increased expression of IL6 protein] (PMID 24038091)
- 8-oxoberberine inhibits the reaction [[the compound co-treated with Galactosamine] results in increased expression of IL6 mRNA] (PMID 35691465)
- 8-oxoberberine inhibits the reaction [[the compound co-treated with Galactosamine] results in increased expression of IL6 protein] (PMID 35691465)
- 9,10-Dimethyl-1,2-benzanthracene inhibits the reaction [the compound promotes the reaction [[RELA protein binds to NFKB1 protein] which binds to IL6 promoter]] (PMID 14678569)
- 9,10-Dimethyl-1,2-benzanthracene inhibits the reaction [the compound promotes the reaction [[REL protein binds to NFKB1 protein] which binds to IL6 promoter]] (PMID 14678569)
- 9,10-Dimethyl-1,2-benzanthracene inhibits the reaction [the compound results in increased expression of IL6 mRNA] (PMID 14678569)
- 9,10-Dimethyl-1,2-benzanthracene inhibits the reaction [the compound results in increased expression of IL6 protein] (PMID 14678569)
- Acetylcysteine inhibits the reaction [[Ethanol co-treated with the compound] results in increased expression of IL6 protein] (PMID 37860953)
- [Acetylcysteine results in decreased abundance of Reactive Oxygen Species] inhibits the reaction [the compound promotes the reaction [Polystyrenes results in increased expression of IL6 mRNA]] (PMID 35833596)
- [Acetylcysteine results in decreased abundance of Reactive Oxygen Species] inhibits the reaction [the compound promotes the reaction [Polystyrenes results in increased expression of IL6 protein]] (PMID 35833596)
- [Acetylcysteine results in decreased abundance of Reactive Oxygen Species] inhibits the reaction [Polystyrenes promotes the reaction [the compound results in increased expression of IL6 mRNA]] (PMID 35833596)
- [Acetylcysteine results in decreased abundance of Reactive Oxygen Species] inhibits the reaction [Polystyrenes promotes the reaction [the compound results in increased expression of IL6 protein]] (PMID 35833596)
- Adenylate Cyclase Toxin promotes the reaction [the compound results in increased expression of IL6 protein] (PMID 14977963)
- Aflatoxin B1 promotes the reaction [the compound results in increased secretion of IL6 protein] (PMID 22445859)
- [aflatoxin B2 co-treated with Aflatoxin B1] promotes the reaction [the compound results in increased secretion of IL6 protein] (PMID 22445859)
- aflatoxin B2 promotes the reaction [the compound results in increased secretion of IL6 protein] (PMID 22445859)
- AICA ribonucleotide inhibits the reaction [the compound results in increased expression of IL6 mRNA] (PMID 24465016)
- [Air Pollutants results in increased abundance of Particulate Matter] promotes the reaction [the compound results in increased expression of IL6 protein] (PMID 35098763)
- alisol B 23-acetate inhibits the reaction [the compound results in increased expression of and results in increased secretion of IL6 protein] (PMID 31707400)
- Allopurinol inhibits the reaction [the compound promotes the reaction [NFAT5 protein binds to IL6 promoter]] (PMID 23867654)
- alpha-chaconine inhibits the reaction [the compound results in increased expression of IL6 mRNA] (PMID 25913072)
- alpha-chaconine inhibits the reaction [the compound results in increased expression of IL6 protein] (PMID 25913072)
- alpha-conotoxin PnIA analog promotes the reaction [the compound results in increased expression of IL6 mRNA] (PMID 35323499)
- alpha-Tocopherol inhibits the reaction [the compound results in increased secretion of IL6 protein] (PMID 15630180)
- alternaramide inhibits the reaction [the compound results in increased expression of IL6 mRNA] (PMID 26620692)
- alternaramide inhibits the reaction [the compound results in increased expression of IL6 protein] (PMID 26620692)
- AM 281 promotes the reaction [the compound results in increased expression of IL6 protein] (PMID 29906493)
- amyrone inhibits the reaction [the compound results in increased expression of IL6 protein] (PMID 26271896)
- anemoside B4 inhibits the reaction [the compound results in increased expression of IL6 protein] (PMID 34051206)
- Anti-Inflammatory Agents inhibits the reaction [the compound results in increased expression of IL6 mRNA] (PMID 24304388)
- Aporphines inhibits the reaction [the compound results in increased expression of IL6 mRNA] (PMID 8186192)
- arvelexin analog inhibits the reaction [the compound results in increased expression of IL6 mRNA] (PMID 25451575)
- arvelexin analog inhibits the reaction [the compound results in increased secretion of IL6 protein] (PMID 25451575)
- asarone inhibits the reaction [the compound results in increased expression of IL6 mRNA] (PMID 25066769)
- Aspirin inhibits the reaction [the compound results in increased secretion of IL6 protein] (PMID 19896470)
- astragalin inhibits the reaction [the compound results in increased expression of IL6 mRNA] (PMID 22210036)
- aureusidin inhibits the reaction [the compound results in increased expression of IL6 mRNA] (PMID 31790703)
- bafilomycin A inhibits the reaction [the compound results in increased expression of IL6 protein] (PMID 24849676)
- bardoxolone methyl promotes the reaction [the compound results in increased expression of and results in increased secretion of IL6 protein] (PMID 26918785)
- bavachinin promotes the reaction [the compound results in increased expression of IL6 mRNA] (PMID 38969277)
- Bee Venoms inhibits the reaction [the compound results in increased expression of IL6 mRNA] (PMID 17570326)
- Benzofurans analog inhibits the reaction [the compound results in increased expression of and results in increased secretion of IL6 protein] (PMID 30696844)
- Berberine inhibits the reaction [[the compound co-treated with Galactosamine] results in increased expression of IL6 mRNA] (PMID 35691465)
- Berberine inhibits the reaction [[the compound co-treated with Galactosamine] results in increased expression of IL6 protein] (PMID 35691465)
- Bile Acids and Salts analog inhibits the reaction [the compound results in increased secretion of IL6 protein] (PMID 32738331)
- bisdemethoxycurcumin inhibits the reaction [the compound results in increased secretion of IL6 protein] (PMID 38056805)
- Brefeldin A inhibits the reaction [the compound results in increased expression of IL6 protein] (PMID 24849676)
- Buthionine Sulfoximine inhibits the reaction [the compound results in increased secretion of IL6 protein] (PMID 19339665)
- Buthionine Sulfoximine inhibits the reaction [manganese chloride promotes the reaction [the compound results in increased expression of IL6 protein]] (PMID 15601679)
- Buthionine Sulfoximine inhibits the reaction [methyldithiocarbamate inhibits the reaction [the compound results in increased secretion of IL6 protein]] (PMID 19339665)
- Butylated Hydroxyanisole inhibits the reaction [the compound results in increased expression of IL6 mRNA] (PMID 8186192)
- [Cadmium co-treated with the compound] results in increased expression of IL6 mRNA (PMID 7676455)
- [Cadmium co-treated with the compound] results in increased secretion of IL6 protein (PMID 7676455)
- Cadmium inhibits the reaction [the compound results in increased expression of IL6 mRNA] (PMID 26363317)
- Cadmium inhibits the reaction [the compound results in increased expression of IL6 protein] (PMID 27496894)
- Cadmium inhibits the reaction [the compound results in increased secretion of IL6 protein] (PMID 26363317)

Compound: Lipopolysaccharides (MeSH D008070)
